Organism: Schizosaccharomyces pombe
Source: Gene Ontology annotations (PomBase)

Activated targets (1):
- gsf2 (SPCC1742.01), protein Gsf2: target of positive regulation of transcription by RNA polymerase II, mutant phenotype, PMID 22180499; target of positive regulation of transcription by RNA polymerase II, mutant phenotype, PMID 23311928

Regulon: mbx2 regulon
Regulator gene: SPBC317.01, MADS-box transcription factor
